Pathway figure: TMAO effect on AKI: The figure mainly shows that TMAO can stimulate NLRP3 in macrophages and stimulate T cell differentiation, produce a variety of inflammatory factors, and aggravate the inflammatory response
Paper: The microbial metabolite trimethylamine N-oxide and the kidney diseases. Jin-Qi Su, et al. Front Cell Infect Microbiol. 2025;15(NA). PMC11933022, F3
Candidate Homo sapiens genes, from OCR of the figure and alias matching: NLRP3, AKT1, AKT2, AKT3, PIK3CA, PIK3CB, PIK3CD, PIK3CG, PIK3R3, PIK3R4, PIK3R5, PIK3R6, PIK3R1, PIK3R2, NELFCD, IL18, CXCL8, IL6, IL17A, TNF

Caption: Model of TMAO effect on AKI: The figure mainly shows that TMAO can stimulate NLRP3 in macrophages and stimulate T cell differentiation, produce a variety of inflammatory factors, and aggravate the inflammatory response. At the same time, by inducing the generation of reactive oxygen species (ROS) and activating PI3K/Akt/NF-κB signaling pathway, the imbalance of autophagy process can lead to increased death of renal tubular epithelial cells and damage kidney function. Secondly, it can affect the function of some transporters, such as organic anion transporters (OATs) and organic cationic transporters (OCTs), leading to the accumulation of waste in the cell, further aggravating cell damage and inflammatory reaction
